Organism: Arabidopsis thaliana

Receptors in cell-cell communication lists:
AT3G61260: listed by PlantPhoneDB; from BIOGRID
CDC48: listed by PlantPhoneDB; from BIOGRID
HA1: listed by PlantPhoneDB; from BIOGRID
VAMP721 (Vesicle-associated membrane protein 721): listed by PlantPhoneDB; from BIOGRID
XCP1 (Cysteine protease XCP1): listed by PlantPhoneDB; from STRING
XCP2 (Cysteine protease XCP2): listed by PlantPhoneDB; from STRING

Ligand: MC9